iAM_Pk459: Biosynthesis of steroids
Organism: Plasmodium knowlesi strain H
6 reactions and 5 genes.
The model file names no subsystems; reactions are grouped by the subsystem or pathway that their identifiers have in BiGG, VMH, KEGG or MetaCyc, so a group may be only a fragment of its pathway.

reaction | equation | compartment | EC | gene rule | PMID
IDS2: Dimethylallyl-diphosphate synthase | 1-hydroxy-2-methyl-2-(E)-butenyl 4-diphosphate + H+ + NADPH -> Dimethylallyl diphosphate + H2O + NADP+ | chloroplast | 1.17.1.2 | PKNH_0209100 | -
DXS: 1-deoxy-D-xylulose-5-phosphate synthase | Glyceraldehyde 3-phosphate + H+ + Pyruvate -> CO2 + 1-deoxy-D-xylulose 5-phosphate | chloroplast | 2.2.1.7 | PKNH_1264100 | -
DXRI: 1-deoxy-D-xylulose-5-phosphate reductoisomerase | 1-deoxy-D-xylulose 5-phosphate + H+ + NADPH -> 2-C-methyl-D-erythritol 4-phosphate + NADP+ | chloroplast | 1.1.1.267 | PKNH_1214000 | -
CMK: 4-(cytidine 5'-diphospho)-2-C-methyl-D-erythritol kinase | 4-(cytidine 5'-diphospho)-2-C-methyl-D-erythritol + ATP -> 2-phospho-4-(cytidine 5'-diphospho)-2-C-methyl-D-erythritol + ADP + H+ | chloroplast | 2.7.1.148 | PKNH_1030800 | -
MCS: 2-C-methyl-D-erythritol 2,4-cyclodiphosphate synthase | 2-phospho-4-(cytidine 5'-diphospho)-2-C-methyl-D-erythritol -> 2-C-methyl-D-erythritol 2,4-cyclodiphosphate + CMP | chloroplast | 4.6.1.12 | PKNH_0411800 | -
IDS1: Isopentenyl-diphosphate synthase | 1-hydroxy-2-methyl-2-(E)-butenyl 4-diphosphate + H+ + NADPH -> H2O + Isopentenyl diphosphate + NADP+ | chloroplast | 1.17.1.2 | PKNH_0209100 | -

Genes: PKNH_0209100, PKNH_1214000, PKNH_1264100, PKNH_1030800, PKNH_0411800